PDK2
Saccharomyces cerevisiae, iPTMnet

Note: the organism is that of the substrates

Substrates (phosphorylation sites) (1):
- PDA1 (pyruvate dehydrogenase (acetyl-transferring) subunit E1 alpha): S313 (UniProt); PMID 15665377
